MNXR197104: RXN-8213.c

Reaction: siroheme amide (MNXM1102187) + 2 H(+) (MNXM1) = Fe(2+) (MNXM1370983) + siroamide (MNXM1371105)
Mass and charge balanced.
EC numbers: 4.99.1.M1

The same reaction in each source database:
- ModelSEED rxn24696 (RXN-8213.c): Fe+2 + siroamide = 2 H+ + siroheme amide
